EC 3.2.2.27: uracil-DNA glycosylase (BRENDA) (part 5 of 6)

Moen, M.N.; Knaevelsrud, I.; Haugland, G.T.; Grosvik, K.; Birkeland, N.K.; Klungland, A.; Bjelland, S. Uracil-DNA glycosylase of Thermoplasma acidophilum directs long-patch base excision repair, which is promoted by deoxynucleoside triphosphates and ATP/ADP, into short-patch repair (2011), J. Bacteriol., 193, 4495-4508.
Organisms: Thermoplasma acidophilum
Protein: Ta0477 (Q9HKW6)
Substrates and products: uracil-mismatched double-stranded oligonucleotide + H2O -> uracil + double-stranded oligonucleotide with abasic site; uracil-mismatched single-stranded oligonucleotide + H2O -> uracil + single-stranded oligonucleotide with abasic site
kcat: excises 0.04 uracils per sec from uracil-mismatched oligonucleotide
Subunits: x * 25600, SDS-PAGE; x * 25601, calculated from sequence
Molecular weight: 25600 Da (x * 25600, SDS-PAGE); 25601 Da (x * 25601, calculated from sequence)
pH optimum: 7.5 (assay at)
Temperature optimum: 60 °C (assay at)
Cloning: overexpression in Escherichia coli
Names used: Ta0477

Sartori, A.A.; Schär, P.; Fitz-Gibbon, S.; Miller, J.H.; Jiricny, J. Biochemical characterization of uracil processing activities in the hyperthermophilic archaeon Pyrobaculum aerophilum (2001), J. Biol. Chem., 276, 29979-29986.
Organisms: Pyrobaculum aerophilum, Pyrobaculum aerophilum DSM 7523
Protein: paudg (Q8ZYS2) [Pyrobaculum aerophilum, Pyrobaculum aerophilum DSM 7523]
Substrates and products: uracil-mismatched double-stranded DNA + H2O -> uracil + double-stranded DNA with abasic site (uracil residues in G/U mispairs, in A/U pairs. Preference for G/U substrate over A/U substrate and uracil in single-stranded DNA) [Pyrobaculum aerophilum, Pyrobaculum aerophilum DSM 7523]; uracil-mismatched single-stranded DNA + H2O -> uracil + single-stranded DNA with abasic site [Pyrobaculum aerophilum, Pyrobaculum aerophilum DSM 7523]
Subunits: x * 25000, SDS-PAGE [Pyrobaculum aerophilum]
Molecular weight: 25000 Da (x * 25000, SDS-PAGE) [Pyrobaculum aerophilum]
Names used: Pa-UDG [Pyrobaculum aerophilum]

Kiyonari, S.; Uchimura, M.; Shirai, T.; Ishino, Y. Physical and functional interactions between uracil-DNA glycosylase and proliferating cell nuclear antigen from the euryarchaeon Pyrococcus furiosus (2008), J. Biol. Chem., 283, 24185-24193.
Organisms: Pyrococcus furiosus
Protein: PF1385 (Q8U144)
Metals and ions: divalent cations are not required for the activity
Activators (+): proliferating cell nuclear antigen (the enzyme is stimulated by wild-type Pyrococcus furiosus proliferating cell nuclear antigen but not by a monomeric mutant of the Pyrococcus furiosus proliferating cell nuclear antigen in vitro)
Variants: C17S (the mutant enzyme has a brown color similar to that of the wild type protein); C17S/C20S (colorless mutant enzyme, loss of the Fe-S cluster, decrease in activity); C20S (the mutant enzyme has a brown color similar to that of the wild type protein)
Temperature optimum: 80 °C
Names used: PF1385; PfuUDG

Knaevelsrud, I.; Ruoff, P.; Anensen, H.; Klungland, A.; Bjelland, S.; Birkeland, N.K. Excision of uracil from DNA by the hyperthermophilic Afung protein is dependent on the opposite base and stimulated by heat-induced transition to a more open structure (2001), Mutat. Res., 487, 173-190.
Organisms: Archaeoglobus fulgidus
Protein: afung (O28007)
Substrates and products: the protein is devoid of methyl purine and formamidopyrimidine DNA glycosylase activity, respectively; uracil-mismatched double-stranded DNA + H2O -> uracil + double-stranded DNA with abasic site (the enzyme exhibits opposite base-dependent excision of uracil in order of decreasing efficiency: uridine, U:T, U:C, U:G, U:A); uracil-mismatched single-stranded DNA + H2O -> uracil + single-stranded DNA with abasic site
Inhibitors (-): 4-hydroxymercuribenzoate (1 mM, 94% inhibition); Uracil (5 mM, 51% inhibition)
KM: 0.000536 mM for uracil-mismatched single-stranded DNA (pH 7.5, 95°C); 0.00134 mM for uracil-mismatched double-stranded DNA (pH 7.5, 70°C); 0.00151 mM for uracil-mismatched double-stranded DNA (pH 7.5, 80°C)
kcat: kinetic parameters determined for Afung protein suggest a significantly lower level of enzymatic uracil release in Aeroglobus fulgidus as compared to the mesophilic Escherichia coli; 0.0175 s-1 for uracil-mismatched double-stranded DNA (pH 7.5, 70°C); 0.02 s-1 for uracil-mismatched double-stranded DNA (pH 7.5, 80°C); 0.083 s-1 for uracil-mismatched single-stranded DNA (pH 7.5, 95°C)
kcat/KM: 13.1 mM-1 s-1 for uracil-mismatched double-stranded DNA (pH 7.5, 70°C); 13.2 mM-1 s-1 for uracil-mismatched double-stranded DNA (pH 7.5, 80°C); 154.9 mM-1 s-1 for uracil-mismatched single-stranded DNA (pH 7.5, 95°C)
Specific activity: 0.009 µmol/min/mg (pH 7.5, 80°C)
Molecular weight: 27000 Da (gel filtration)
pH optimum: 4.8; 7.5 (assay at)
pH range: 4-7 (pH 4.0: about 25% of maximal activity, pH 7.0: about 25% of maximal activity)
Temperature optimum: 80-90 °C
Temperature range: 20-50 °C (fluorescence and activity measurements following incubation at different temperatures suggest the following model describing structure-activity relationships: at temperatures from 20 to 50°C the protein exists as a compact protein exhibiting low enzyme activity, whereas at temperatures above 50°C, the Afung conformation opens up, which is associated with the acquisition of high enzyme activity); 65-100 °C (65°C: about 55% of maximal activity, 100°C: about 50% of maximal activity)
pI: 5.7 (isoelectric focusing)
Thermal stability: 70 °C (20 min, enzyme in crude protein extract is stable)
Cloning: overexpression in Escherichia coli
Names used: Afung protein

Chung, J.H.; Im, E.K.; Park, H.Y.; Kwon, J.H.; Lee, S.; Oh, J.; Hwang, K.C.; Lee, J.H.; Jang, Y. A novel uracil-DNA glycosylase family related to the helix-hairpin-helix DNA glycosylase superfamily (2003), Nucleic Acids Res., 31, 2045-2055.
Organisms: Methanocaldococcus jannaschii, Methanocaldococcus jannaschii DSM 2661
Protein: MJ1434 (Q58829) [Methanocaldococcus jannaschii, Methanocaldococcus jannaschii DSM 2661]
Natural substrates and products: uracil-mismatched double-stranded DNA + H2O -> uracil + double-stranded DNA with abasic site (cytosine bases can be deaminated spontaneously to uracil, causing DNA damage. Uracil-DNA glycosylase repairs this kind of DNA damage) [Methanocaldococcus jannaschii, Methanocaldococcus jannaschii DSM 2661]
Substrates and products: 8-oxoguanine-mismatched double-stranded DNA + H2O -> 8-oxoguanine + double-stranded DNA with abasic site (the enzyme effciently removes uracil from both single- and double-stranded DNA. Activity with oligonucleotide duplexes containing 8-oxoguanine is 5fold lower than that of oligonucleotide duplex containing U:T) [Methanocaldococcus jannaschii, Methanocaldococcus jannaschii DSM 2661]; 8-oxoguanine-mismatched single-stranded DNA + H2O -> 8-oxoguanine + single-stranded DNA with abasic site (the enzyme effciently removes uracil from both single- and double-stranded DNA) [Methanocaldococcus jannaschii, Methanocaldococcus jannaschii DSM 2661]; uracil-mismatched double-stranded DNA + H2O -> uracil + double-stranded DNA with abasic site (the enzyme effciently removes uracil from both single- and double-stranded DNA. Insignificant differences in activity level on the mismatched duplex substrates U:T, U:C, U:G and U:A. oligonucleotide substrates containing 3-mA, 7-mG and an apurinic/apyrimidinic site are not hydrolyzed by the enzyme) [Methanocaldococcus jannaschii, Methanocaldococcus jannaschii DSM 2661]; uracil-mismatched single-stranded DNA + H2O -> uracil + single-stranded DNA with abasic site (the enzyme effciently removes uracil from both single- and double-stranded DNA) [Methanocaldococcus jannaschii, Methanocaldococcus jannaschii DSM 2661]
Metals and ions: Iron-sulfur cluster (the [4Fe-4S]-binding cluster is important for the DNA binding and catalytic activity) [Methanocaldococcus jannaschii]
Subunits: x * 24000, SDS-PAGE [Methanocaldococcus jannaschii]
Molecular weight: 24000 Da (x * 24000, SDS-PAGE) [Methanocaldococcus jannaschii]
pH optimum: 6 [Methanocaldococcus jannaschii]
Temperature optimum: 55 °C (assay at) [Methanocaldococcus jannaschii]; 55-65 °C [Methanocaldococcus jannaschii]
Temperature range: 37-65 °C (the enzyme is more active at 65°C than at 37°C) [Methanocaldococcus jannaschii]
Thermal stability: 80 °C (30 min, stable) [Methanocaldococcus jannaschii]
Cloning: expression in Escherichia coli [Methanocaldococcus jannaschii]
Names used: MjUDG [Methanocaldococcus jannaschii]

Kawai, A.; Higuchi, S.; Tsunoda, M.; Nakamura, K.T.; Miyamoto, S. Purification, crystallization and preliminary X-ray analysis of uracil-DNA glycosylase from Sulfolobus tokodaii strain 7 (2012), Acta Crystallogr. Sect. F, 68, 1102-1105.
Organisms: Sulfurisphaera tokodaii, Sulfurisphaera tokodaii 7
Protein: STK_22380 (Q96YD0) [Sulfurisphaera tokodaii, Sulfurisphaera tokodaii 7]
Crystal structure: sitting-drop vapour diffusion method, deletion mutant enzyme and deletion mutant enzyme complexed with uracil are crystallized and analyzed by X-ray crystallography. The crystals are found to belong to the orthorhombic space group P2(1)2(1)2(1), with unit-cell parameters a = 52.2, b = 52.3, c = 74.7 A and a = 52.1, b = 52.2, c = 74.1 A for the apoenzyme and the enzyme complexed with uracil, respectively [Sulfurisphaera tokodaii]
Cloning: expression in Escherichia coli BL21 [Sulfurisphaera tokodaii]
Names used: STK_22380 (locus name) [Sulfurisphaera tokodaii]

Koulis, A.; Cowan, D.A.; Pearl, L.H.; Savva, R. Uracil-DNA glycosylase activities in hyperthermophilic micro-organisms (1996), FEMS Microbiol. Lett., 143, 267-271.
Organisms: Pyrobaculum islandicum, Pyrococcus furiosus, Saccharolobus shibatae, Saccharolobus solfataricus, Thermotoga maritima
Inhibitors (-): uracil-DNA glycosylase inhibitor protein [Pyrobaculum islandicum, Pyrococcus furiosus, Saccharolobus shibatae, Saccharolobus solfataricus, Thermotoga maritima]
Specific activity: 0.82 µmol/min/mg (pH 7.0, 80°C) [Pyrococcus furiosus]; 1.15 µmol/min/mg (pH 6.5, 80°C) [Pyrobaculum islandicum]; 1.2 µmol/min/mg (pH 6.5, 90°C) [Pyrobaculum islandicum]; 1.23 µmol/min/mg (pH 6.5, 100°C) [Pyrobaculum islandicum]; 1.33 µmol/min/mg (pH 7.0, 100°C) [Pyrococcus furiosus]; 1.67 µmol/min/mg (pH 7.0, 90°C) [Pyrococcus furiosus]; 1.78 µmol/min/mg (pH 5.8, 100°C) [Saccharolobus shibatae]; 2.67 µmol/min/mg (pH 5.8, 80°C) [Saccharolobus shibatae]; 2.9 µmol/min/mg (pH 5.8, 90°C) [Saccharolobus shibatae]; 9.05 µmol/min/mg (pH 6.0, 100°C) [Saccharolobus solfataricus]; 11.1 µmol/min/mg (pH 6.0, 80°C) [Saccharolobus solfataricus]; 11.9 µmol/min/mg (pH 6.0, 90°C) [Saccharolobus solfataricus]; 13.1 µmol/min/mg (pH 5.8, 90°C) [Thermotoga maritima]; 13.7 µmol/min/mg (pH 5.8, 100°C) [Thermotoga maritima]; 14.7 µmol/min/mg (pH 5.8, 80°C) [Thermotoga maritima]
Function: physiological function (hyperthermophiles exist in conditions which present an increased threat to the informational integrity of their DNA, particularly by hydrolytic damage. One of the most common hydrolytic damage events is the deamination of cytosine to uracil. The enzyme excises uracil residues from the DNA which can arise as a result of misincorporation of dUMP residues by DNA polymerase or due to deamination of cytosine. Thus it restores and protects the template function of DNA) [Pyrococcus furiosus, Saccharolobus solfataricus, Saccharolobus shibatae, Thermotoga maritima, Pyrobaculum islandicum]
pH optimum: 5.8 [Saccharolobus shibatae]; 6 [Saccharolobus solfataricus]; 6.5 [Thermotoga maritima, Pyrobaculum islandicum]; 7 [Pyrococcus furiosus]

Knævelsrud, I.; Kazazic, S.; Birkeland, N.K.; Bjelland, S. The pH optimum of native uracil-DNA glycosylase of Archaeoglobus fulgidus compared to recombinant enzyme indicates adaption to cytosolic pH (2014), Acta Biochim. Pol., 61, 393-395.
Organisms: Archaeoglobus fulgidus
pH optimum: 4.8 (recombinant enzyme expressed in Escherichia coli); 6.2 (native enzyme. Adaption to the neutral conditions in the Archaeoglobus fulgidus cytoplasm might be due to covalent modifications or accessory factors, or due to a different folding when expressed in the native host)
Temperature optimum: 80 °C (both the recombinant and the native enzyme exhibit a broad temperature optimum for activity around 80°C)

Assefa, N.G.; Niiranen, L.; Johnson, K.A.; Leiros, H.K.; Smalas, A.O.; Willassen, N.P.; Moe, E. Structural and biophysical analysis of interactions between cod and human uracil-DNA N-glycosylase (UNG) and UNG inhibitor (Ugi) (2014), Acta Crystallogr. Sect. D, 70, 2093-2100.
Organisms: Gadus morhua, Homo sapiens
Protein: UNG (Q9I983) [Gadus morhua]; UNG (P13051) [Homo sapiens]
Crystal structure: in complex with a bacteriophage encoded natural inhibitor, hanging drop vapor diffusion method, using 0.1 M Tris-HCl pH 7.4, 270 mM Li2SO4, 4% (w/v) PEG 550 MME, 17% (w/v) PEG 4000 [Gadus morhua]; in complex with a bacteriophage encoded natural inhibitor, hanging drop vapor diffusion method, using 0.1 M TrisHCl pH 7.4, 270 mM Li2SO4, 4% (w/v) PEG 550 MME, 17% (w/v) PEG 4000 [Homo sapiens]
Cloning: expressed in Escherichia coli BL21(DE3) pLysS cells [Homo sapiens, Gadus morhua]
Purification: Q-Sepharose column chromatography and Superdex 75 gel filtration [Homo sapiens, Gadus morhua]
Names used: UNG [Homo sapiens, Gadus morhua]; uracil-DNA N-glycosylase [Homo sapiens, Gadus morhua]

Sartmatova, D.; Nash, T.; Schormann, N.; Nuth, M.; Ricciardi, R.; Banerjee, S.; Chattopadhyay, D. Crystallization and preliminary X-ray diffraction analysis of three recombinant mutants of Vaccinia virus uracil DNA glycosylase (2013), Acta Crystallogr. Sect. F, 69, 295-301.
Organisms: Vaccinia virus, Vaccinia virus Ankara
Protein: OPG116 (Q91UM2) [Vaccinia virus, Vaccinia virus Ankara]
Natural substrates and products: uracil-mismatched single-stranded DNA + H2O -> uracil + single-stranded DNA with abasic site [Vaccinia virus, Vaccinia virus Ankara]
Subunits: monomer (1 * 25068, calculated from amino acid sequence) [Vaccinia virus]
Molecular weight: 25068 Da (1 * 25068, calculated from amino acid sequence) [Vaccinia virus]
Crystal structure: mutant enzymes R167A, E171G/S172G/P173G, and DELTAE171/DELTAS172, hanging drop vapor diffusion method, using of 0.6-1.0 M ammonium sulfate, 0.1 M HEPES buffer pH 7.4, 10% (v/v) glycerol or 16% (w/v) PEG 3350, 0.15 M potassium fluoride, 10% (v/v) glycerol, or 2.0 M lithium sulfate in 50 mM MES buffer pH 5.6, 5 mM magnesium chloride, 5% (v/v) ethylene glycol [Vaccinia virus]
Cloning: expressed in Escherichia coli Rosetta(DE3)pLysS cells [Vaccinia virus]
Purification: TALON column chromatography and Superdex 75 gel filtration [Vaccinia virus]
Names used: UDG [Vaccinia virus]; uracil DNA glycosylase [Vaccinia virus]

Xiang, Y.; Lu, Y. Expanding targets of DNAzyme-based sensors through deactivation and activation of DNAzymes by single uracil removal: sensitive fluorescent assay of uracil-DNA glycosylase (2012), Anal. Chem., 84, 9981-9987.
Organisms: Escherichia coli
Natural substrates and products: uracil-mismatched double-stranded DNA + H2O -> uracil + double-stranded DNA with abasic site; uracil-mismatched single-stranded DNA + H2O -> uracil + single-stranded DNA with abasic site
Names used: UNG

Schonhoft, J.D.; Kosowicz, J.G.; Stivers, J.T. DNA translocation by human uracil DNA glycosylase: role of DNA phosphate charge (2013), Biochemistry, 52, 2526-2535.
Organisms: Homo sapiens
Natural substrates and products: uracil-mismatched double-stranded DNA + H2O -> uracil + double-stranded DNA with abasic site; uracil-mismatched single-stranded DNA + H2O -> uracil + single-stranded DNA with abasic site
Substrates and products: the enzyme primarily interacts with the phosphate backbone on the single strand of DNA. The enzyme does not require a continuous polyanion DNA strand
Names used: UNG; uracil DNA glycosylase

Tao, J.; Song, P.; Sato, Y.; Nishizawa, S.; Teramae, N.; Tong, A.; Xiang, Y. A label-free and sensitive fluorescent method for the detection of uracil-DNA glycosylase activity (2015), Chem. Commun. (Camb. ), 51, 929-932.
Organisms: Homo sapiens
Natural substrates and products: uracil-mismatched double-stranded DNA + H2O -> uracil + double-stranded DNA with abasic site; uracil-mismatched single-stranded DNA + H2O -> uracil + single-stranded DNA with abasic site
Function: physiological function (one of the most important base excision repair enzymes responsible for the exclusion of uracil from cellular DNA)
Names used: UDG

Assefa, N.; Niiranen, L.; Willassen, N.; Smalås, A.; Moe, E. Thermal unfolding studies of cold adapted uracil-DNA N-glycosylase (UNG) from Atlantic cod (Gadus morhua). A comparative study with human UNG (2012), Comp. Biochem. Physiol. B, 161, 60-68.
Organisms: Gadus morhua, Homo sapiens
Protein: UNG (P13051) [Homo sapiens]
Natural substrates and products: uracil-mismatched single-stranded DNA + H2O -> uracil + single-stranded DNA with abasic site [Gadus morhua, Homo sapiens]
KM: 0.0005 mM for uracil-mismatched single-stranded DNA (wild type enzyme, at pH 7.5 and 15°C) [Gadus morhua]; 0.0008 mM for uracil-mismatched single-stranded DNA (wild type enzyme, at pH 7.4 and 37°C) [Gadus morhua]; 0.00157 mM for uracil-mismatched single-stranded DNA (mutant enzyme G183G, at pH 7.4 and 37°C) [Homo sapiens]; 0.0021 mM for uracil-mismatched single-stranded DNA (wild type enzyme, at pH 7.4 and 37°C) [Homo sapiens]; 0.0022 mM for uracil-mismatched single-stranded DNA (wild type enzyme, at pH 7.5 and 15°C) [Homo sapiens]; 0.00265 mM for uracil-mismatched single-stranded DNA (mutant enzyme G183G/K302R, at pH 7.4 and 37°C) [Homo sapiens]; 0.004 mM for uracil-mismatched single-stranded DNA (mutant enzyme G183D/R302K, at pH 7.4 and 37°C) [Gadus morhua]; 0.0083 mM for uracil-mismatched single-stranded DNA (mutant enzyme G183D, at pH 7.4 and 37°C) [Gadus morhua]
kcat: 2.4 s-1 for uracil-mismatched single-stranded DNA (wild type enzyme, at pH 7.5 and 15°C) [Homo sapiens]; 4.7 s-1 for uracil-mismatched single-stranded DNA (wild type enzyme, at pH 7.5 and 15°C) [Gadus morhua]; 7.7 s-1 for uracil-mismatched single-stranded DNA (mutant enzyme G183G, at pH 7.5 and 37°C) [Homo sapiens]; 9.8 s-1 for uracil-mismatched single-stranded DNA (mutant enzyme G183D, at pH 7.5 and 37°C) [Gadus morhua]; 10.8 s-1 for uracil-mismatched single-stranded DNA (wild type enzyme, at pH 7.5 and 37°C) [Homo sapiens]; 13.6 s-1 for uracil-mismatched single-stranded DNA (mutant enzyme G183D/R302K, at pH 7.5 and 37°C) [Gadus morhua]; 16.9 s-1 for uracil-mismatched single-stranded DNA (mutant enzyme G183G/K302R, at pH 7.5 and 37°C) [Homo sapiens]; 20.7 s-1 for uracil-mismatched single-stranded DNA (wild type enzyme, at pH 7.5 and 37°C) [Gadus morhua]
kcat/KM: 1100 mM-1 s-1 for uracil-mismatched single-stranded DNA (wild type enzyme, at pH 7.5 and 15°C) [Homo sapiens]; 4917 mM-1 s-1 for uracil-mismatched single-stranded DNA (mutant enzyme G183G, at pH 7.4 and 37°C) [Homo sapiens]; 5150 mM-1 s-1 for uracil-mismatched single-stranded DNA (wild type enzyme, at pH 7.4 and 37°C) [Homo sapiens]; 6367 mM-1 s-1 for uracil-mismatched single-stranded DNA (mutant enzyme G183G/K302R, at pH 7.4 and 37°C) [Homo sapiens]; 10100 mM-1 s-1 for uracil-mismatched single-stranded DNA (wild type enzyme, at pH 7.5 and 15°C) [Gadus morhua]; 11880 mM-1 s-1 for uracil-mismatched single-stranded DNA (mutant enzyme G183D, at pH 7.4 and 37°C) [Gadus morhua]; 24980 mM-1 s-1 for uracil-mismatched single-stranded DNA (wild type enzyme, at pH 7.4 and 37°C) [Gadus morhua]; 36000 mM-1 s-1 for uracil-mismatched single-stranded DNA (mutant enzyme G183D/R302K, at pH 7.4 and 37°C) [Gadus morhua]
Variants: D183G (the mutant shows a slight increase in stability with concomitant reduction in the enzyme activity) [Homo sapiens]; D183G/K302R (the mutant shows a slight increase in stability with concomitant reduction in the enzyme activity) [Homo sapiens]; G183D (the mutation causes a reduction in the enzyme activity but no increase in stability) [Gadus morhua]; G183D/R302K (the mutation causes a reduction in the enzyme activity but no increase in stability) [Gadus morhua]
Subunits: x * about 28000, SDS-PAGE [Gadus morhua, Homo sapiens]
Thermal stability: 45.1 °C (melting temperature) [Gadus morhua]; 53.9 °C (melting temperature) [Homo sapiens]
Stability: HEPES pH 7.5, Tris pH 7.5, and imidazole pH 8.0 are the most stabilizing buffers [Homo sapiens]; Tris pH 7.5 and 8.0, and HEPES pH 7.5 are the most stabilizing buffers, [Gadus morhua]
Crystal structure: mutant D183G/K302R, hanging drop vapor diffusion method, using 0.1 M imidazole/maleate pH 7.8, 50 mM NaCl, 41 mM ammonium sulfate and 18% (w/v) PEG4000 [Homo sapiens]
Cloning: expressed in Escherichia coli NR8052 cells [Gadus morhua, Homo sapiens]
Purification: Q-Sepharose column chromatography, SP Sepharose column chromatography and gel filtration [Gadus morhua, Homo sapiens]
Names used: UNG [Gadus morhua, Homo sapiens]; uracil-DNA N-glycosylase [Gadus morhua, Homo sapiens]

Hegre, S.A.; Saetrom, P.; Aas, P.A.; Pettersen, H.S.; Otterlei, M.; Krokan, H.E. Multiple microRNAs may regulate the DNA repair enzyme uracil-DNA glycosylase (2013), DNA Repair, 12, 80-86.
Organisms: Homo sapiens
Natural substrates and products: uracil-mismatched single-stranded DNA + H2O -> uracil + single-stranded DNA with abasic site
Expression: down-regulated (protein and mRNA levels rapidly decline in G2/M phase. Micro-RNAs down-regulate enzyme activity, mRNA, and protein levels by directly targeting the conserved seed sites in the 3'-untranslated region)
Names used: UNG2

Yousif, A.S.; Stanlie, A.; Begum, N.A.; Honjo, T. Opinion: uracil DNA glycosylase (UNG) plays distinct and non-canonical roles in somatic hypermutation and class switch recombination (2014), Int. Immunol., 26, 575-578.
Organisms: Mus musculus
Natural substrates and products: uracil-mismatched single-stranded DNA + H2O -> uracil + single-stranded DNA with abasic site
Function: physiological function (the DNA base excision repair enzyme is essential for class switch recombination)
Variants: D145N (the mutant shows increased class switch recombination efficiency and reduced uracil removal activity compared to the wild type enzyme); DELTA90/W231A (the mutant shows reduced class switch recombination efficiency and reduced deoxyuracil removal activity compared to the wild type enzyme); H268L (the mutant shows increased class switch recombination efficiency and reduced deoxyuracil removal activity compared to the wild type enzyme)
Names used: UNG; uracil DNA glycosylase

Wu, D.; Chen, L.; Sun, Q.; Wu, X.; Jia, S.; Meng, A. Uracil-DNA glycosylase is involved in DNA demethylation and required for embryonic development in the zebrafish embryo (2014), J. Biol. Chem., 289, 15463-15473.
Organisms: Danio rerio
Natural substrates and products: uracil-mismatched double-stranded DNA + H2O -> uracil + double-stranded DNA with abasic site
Function: malfunction (enzyme knockdown in the zebrafish embryo increases global DNA methylation level, inhibits transcription, and causes embryonic lethality); physiological function (uracil-DNA glycosylase is involved in postfertilization genomic DNA demethylation and zygotic gene transcription and is required for normal embryonic development in the zebrafish embryo. Enzyme-mediated DNA demethylation facilitates histone modifications of chromatin in zebrafish embryos)
Localisation: nucleus
Source tissue: blastomere; egg; embryo
Variants: D132A (inactive)
Cloning: expressed in Escherichia coli BL21(DE3) cells
Purification: Ni-NTA column chromatography
Names used: UDG; Unga (isoform); uracil-DNA glycosylase a (isoform)

Franco, D.; Sgrignani, J.; Bussi, G.; Magistrato, A. Structural role of uracil DNA glycosylase for the recognition of uracil in DNA duplexes. Clues from atomistic simulations (2013), J. Chem. Inf. Model., 53, 1371-1387.
Organisms: Homo sapiens
Protein: UNG (P13051)
Natural substrates and products: uracil-mismatched DNA + H2O -> uracil + DNA with abasic site
Names used: UNG; uracil DNA glycosylase

Lee, D.H.; Liu, Y.; Lee, H.W.; Xia, B.; Brice, A.R.; Park, S.H.; Balduf, H.; Dominy, B.N.; Cao, W. A structural determinant in the uracil DNA glycosylase superfamily for the removal of uracil from adenine/uracil base pairs (2015), Nucleic Acids Res., 2, 1081-1089.
Organisms: Escherichia coli
Protein: ung (P12295)
Natural substrates and products: uracil-mismatched double-stranded DNA + H2O -> uracil + double-stranded DNA with abasic site (family 2 mismatch-specific uracil DNA glycosylase (MUG) is known to exhibit glycosylase activity on three mismatched base pairs, T/U, G/U and C/U. Family 1 uracil N-glycosylase (UNG) is an extremely efficient enzyme that can remove uracil from any uracil-containing base pairs including the A/U base pair); uracil-mismatched single-stranded DNA + H2O -> uracil + single-stranded DNA with abasic site (family 2 mismatch-specific uracil DNA glycosylase (MUG) is known to exhibit glycosylase activity on three mismatched base pairs, T/U, G/U and C/U. Family 1 uracil N-glycosylase (UNG) is an extremely efficient enzyme that can remove uracil from any uracil-containing base pairs including the A/U base pair)
Variants: N123A (the mutation substantially dramatically reduces enzyme activity on A/U base pairs and other double-stranded uracil-containing base pairs)
Cloning: expressed in Escherichia coli BH214 cells
Purification: HiTrap chelating column chromatography and HiTrap SP column chromatography
Names used: family 1 uracil N-glycosylase; UDG; UNG

Kimber, S.T.; Brown, T.; Fox, K.R. A mutant of uracil DNA glycosylase that distinguishes between cytosine and 5-methylcytosine (2014), PLoS ONE, 9, e95394.
Organisms: Escherichia coli
Protein: ung (P12295)
Natural substrates and products: uracil-mismatched double-stranded DNA + H2O -> uracil + double-stranded DNA with abasic site
Variants: N123D/L191A (the mutation generates an enzyme that excises cytosine and distinguishes between cytosine and methylcytosine)
Cloning: expressed in Escherichia coli BL21(DE3)pLysS cells
Purification: Ni-NTA column chromatography
Names used: UDG; uracil DNA glycosylase

Kitamura, K.; Wang, Z.; Chowdhury, S.; Simadu, M.; Koura, M.; Muramatsu, M. Uracil DNA glycosylase counteracts APOBEC3G-induced hypermutation of hepatitis B viral genomes: excision repair of covalently closed circular DNA (2013), PLoS Pathog., 9, e1003361.
Organisms: Homo sapiens
Natural substrates and products: uracil-mismatched DNA + H2O -> uracil + DNA with abasic site
Inhibitors (-): Ugi peptide
Function: malfunction (enzyme inhibition enhances APOBEC3G-induced hypermutation of hepatitis B virus nucleocapsid-associated DNA); physiological function (uracil DNA glycosylase is a base excision repair enzyme that removes uracil residues from DNA following dUTP misincorporations or cytosine deaminations. The enzyme is also essential for class-switch recombination and somatic hypermutation)
Names used: UNG; uracil DNA glycosylase

Weil, A.F.; Ghosh, D.; Zhou, Y.; Seiple, L.; McMahon, M.A.; Spivak, A.M.; Siliciano, R.F.; Stivers, J.T. Uracil DNA glycosylase initiates degradation of HIV-1 cDNA containing misincorporated dUTP and prevents viral integration (2013), Proc. Natl. Acad. Sci. USA, 110, E448-E457.
Organisms: Homo sapiens
Natural substrates and products: uracil-mismatched DNA + H2O -> uracil + DNA with abasic site
Inhibitors (-): Ugi peptide
Function: malfunction (inhibition of endogenous isoform UNG2 does not affect reverse transcription, permits integration of uracilated viruses but does not rescue viral protein expression); physiological function (isoform UNG2 initiates degradation of HIV-1 cDNA containing misincorporated dUTP and prevents viral integration)
Localisation: nucleus
Source tissue: HT-29 cell
Names used: UNG2 (isoform); uracil DNA glycosylase

Yousif, A.S.; Stanlie, A.; Mondal, S.; Honjo, T.; Begum, N.A. Differential regulation of S-region hypermutation and class-switch recombination by noncanonical functions of uracil DNA glycosylase (2014), Proc. Natl. Acad. Sci. USA, 111, E1016-E1024.
Organisms: Mus musculus
Natural substrates and products: uracil-mismatched DNA + H2O -> uracil + DNA with abasic site
Function: malfunction (enzyme deficiency enhances translesion polymerase recruitment and inhibits S-S synapse formation during class switch recombination); physiological function (the noncanonical function of the enzyme regulates the steps after activation-induced cytidine deaminase-induced DNA cleavage: errorprone repair suppression in S region somatic hypermutation and end-joining promotion in class switch recombination)
Source tissue: B-lymphocyte
Variants: DELTA90 (the mutant shows about 180 of wild type uracil removal activity); DELTA90/W231A (the mutant less than 20% of wild type uracil removal activity); W231A (the mutant shows about 20% of wild type uracil removal activity)
Names used: UNG; uracil DNA glycosylase

Sandigursky, M.; Franklin, W. Thermostable uracil-DNA glycosylase from Thermotoga maritima, a member of a novel class of DNA repair enzymes (1999), Curr. Biol., 9, 531-534 .
Organisms: Thermotoga maritima, Thermotoga maritima DSM 3109
Protein: tmung (Q9WYY1) [Thermotoga maritima, Thermotoga maritima DSM 3109]
Substrates and products: the enzyme is capable of removing uracil from DNA containing either a U-A or a U-G base pair. The enzyme is also active on single-stranded DNA containing uracil [Thermotoga maritima, Thermotoga maritima DSM 3109]
Function: metabolism (the enzyme removes uracil bases that are present in DNA as a result of either deamination of cytosine or misincorporation of dUMP instead of dTMP, and it is the primary activity in the DNA base excision repair pathway) [Thermotoga maritima]
Thermal stability: 75 °C (stable up to) [Thermotoga maritima]
Cloning: expression in Escherichia coli [Thermotoga maritima]

Arif, S.M.; Geethanandan, K.; Mishra, P.; Surolia, A.; Varshney, U.; Vijayan, M. Structural plasticity in Mycobacterium tuberculosis uracil-DNA glycosylase (MtUng) and its functional implications (2015), Acta Crystallogr. Sect. D, 71, 1514-1527 .
Organisms: Mycobacterium tuberculosis
Natural substrates and products: uracil-containing single-stranded DNA + H2O -> uracil + single-stranded DNA with abasic site; uracil-mismatched double-stranded DNA + H2O -> uracil + double-stranded DNA with abasic site
Inhibitors (-): uracil-DNA glycosylase inhibitor (Ugi)
Crystal structure: enzyme in complex with 5-chlorouracil, microbatch-under-oil method, using 0.15 M potassium bromide, 30%(w/v) polyethylene glycol monomethyl ether 2000; enzyme in complex with 5-fluorouracil, microbatch-under-oil method, using 0.2 M sodium acetate trihydrate, 0.1 MTris-HCl pH 8.5, 30%(w/v) PEG 4000, 4%(v/v) 1,3-butanediol; enzyme in complex with uracil or 5-nitrouracil, microbatch-under-oil method, using 0.2 M sodium acetate trihydrate, 0.1 M sodium cacodylate trihydrate pH 6.5, 30%(w/v) PEG 8000, 5%(v/v) Jeffamine M-600 pH 7.0; enzyme in complex with uracil, microbatch-under-oil method, using 0.2 M ammonium acetate, 0.1 M sodium acetate trihydrate pH 4.6, 30%(w/v) PEG 4000, 4%(v/v) 1,1,1,3,3,3-hexafluoro-2-propanol; native enzyme and enzyme in complex with 2-thiouracil, microbatch-under-oil method, using 0.2 M ammonium acetate, 0.1 M sodium citrate tribasic dihydrate pH 5.6, 30%(w/v) PEG 4000; native enzyme and enzyme in complex with 5-fluorouracil, 5-nitrouracil, 5-aminouracil or 6-aminouracil, microbatch-under-oil method, using 1.6 M sodium citrate tribasic dihydrate pH 6.5
Names used: UNG

Pedersen, H.L.; Johnson, K.A.; McVey, C.E.; Leiros, I.; Moe, E. Structure determination of uracil-DNA N-glycosylase from Deinococcus radiodurans in complex with DNA (2015), Acta Crystallogr. Sect. D, 71, 2137-2149 .
Organisms: Deinococcus radiodurans, Deinococcus radiodurans ATCC 13939
Protein: ung (Q9RWH9) [Deinococcus radiodurans, Deinococcus radiodurans ATCC 13939]
Natural substrates and products: uracil-containing single-stranded DNA + H2O -> uracil + single-stranded DNA with abasic site [Deinococcus radiodurans, Deinococcus radiodurans ATCC 13939]; uracil-mismatched double-stranded DNA + H2O -> uracil + double-stranded DNA with abasic site [Deinococcus radiodurans, Deinococcus radiodurans ATCC 13939]
Substrates and products: uracil-mismatched 16 nt double-stranded DNA + H2O -> uracil + 16 nt double-stranded DNA with abasic site (5'-CCTGTCCAUGTCTCCG-3') [Deinococcus radiodurans, Deinococcus radiodurans ATCC 13939]
Crystal structure: in complex with DNA, vapor diffusion method, using 0.05 M sodium citrate pH 4.6, 20% (w/v) PEG 3350 [Deinococcus radiodurans]
Purification: HisTrap column chromatography and Q Sepharose column chromatography [Deinococcus radiodurans]
Names used: DR_0968 [Deinococcus radiodurans]; UNG [Deinococcus radiodurans]; uracil-DNA N-glycosylase [Deinococcus radiodurans]